Pathway figure: Scheme for the relationship among stress, inflammation and stress-related diseases
Paper: Inflammation: The Common Pathway of Stress-Related Diseases. Yun-Zi Liu, et al. Front Hum Neurosci. 2017;11:316. PMC5476783, Figure 1
Candidate Homo sapiens genes, from OCR of the figure and alias matching: CXCL1, CXCL2, CXCL5, CXCL12, CXCL14, CXCL3, CXCL13, CXCL11, CXCL9, PF4, CXCL10, CXCL6, PPBP, CXCL8

Caption: Scheme for the relationship among stress, inflammation and stress-related diseases. (A) Stress, including psychosocial, material, patho/physiological stressors, induces chronic CNS and peripheral inflammation, which is then related to stress-related diseases. (B) Stress-induced chronic low-grade inflammation might be the common soil of stress-related diseases. Multifactorial factors, including genetic predisposition, aging and life style and so on, act on stress-related diseases. Stress-induced inflammatory response represents the common soil of a wide variety of the chronic multifactorial diseases.
